Organism: Geobacillus sp. (strain WCH70)

Sub-pathway: AMP from ADP
Step 1 of 1: Adenylate kinase, gene adk (GWCH70_0132), UniProt C5D3T8, EC 2.7.4.3
  AMP + ATP = 2 ADP [RHEA:12973]
  Location: Cytoplasm
  Function: Catalyzes the reversible transfer of the terminal phosphate group between ATP and AMP. Plays an important role in cellular energy homeostasis and in adenine nucleotide metabolism.
  Evidence for the pathway: by sequence model

Sub-pathway: AMP from adenine
Step 1 of 1: Adenine phosphoribosyltransferase, gene apt (GWCH70_2511), UniProt C5D514, EC 2.4.2.7
  AMP + diphosphate = 5-phospho-alpha-D-ribose 1-diphosphate + adenine [RHEA:16609]
  Location: Cytoplasm
  Function: Catalyzes a salvage reaction resulting in the formation of AMP, that is energically less costly than de novo synthesis.
  Evidence for the pathway: by sequence model

Pathway: AMP biosynthesis via salvage pathway (purine metabolism) in Geobacillus sp. (strain WCH70).
